Pathway: glycogen biosynthesis
Organism: Rattus norvegicus (Rat)

Class: Glycan biosynthesis

Member: Glycogenin-1, gene Gyg1, UniProt O08730, EC 2.4.1.186
  L-tyrosyl-[glycogenin] + UDP-alpha-D-glucose => alpha-D-glucosyl-L-tyrosyl-[glycogenin] + UDP + H(+) [RHEA:23360]
  [1,4-alpha-D-glucosyl](n)-L-tyrosyl-[glycogenin] + UDP-alpha-D-glucose => [1,4-alpha-D-glucosyl](n+1)-L-tyrosyl-[glycogenin] + UDP + H(+) [RHEA:56560]
  Cofactors: Mn(2+)
  Location: Cytoplasm. Nucleus
  Function: Glycogenin participates in the glycogen biosynthetic process along with glycogen synthase and glycogen branching enzyme. It catalyzes the formation of a short alpha (1,4)-glucosyl chain covalently attached via a glucose 1-O-tyrosyl linkage to internal tyrosine residues and these chains act as primers for the elongation reaction catalyzed by glycogen synthase.
  Evidence for the pathway: by similarity
Member: Glycogen [starch] synthase, muscle, gene Gys1, UniProt A2RRU1, EC 2.4.1.11
  [(1->4)-alpha-D-glucosyl](n) + UDP-alpha-D-glucose => [(1->4)-alpha-D-glucosyl](n+1) + UDP + H(+) [RHEA:18549]
  Regulation: Allosteric activation by glucose-6-phosphate. Phosphorylation reduces the activity towards UDP-glucose. When in the non-phosphorylated state, glycogen synthase does not require glucose-6-phosphate as an allosteric activator; when phosphorylated it does (By similarity).
  Evidence for the pathway: by similarity
Member: Glycogen [starch] synthase, liver, gene Gys2, UniProt P17625, EC 2.4.1.11
  [(1->4)-alpha-D-glucosyl](n) + UDP-alpha-D-glucose => [(1->4)-alpha-D-glucosyl](n+1) + UDP + H(+) [RHEA:18549] PMID:1731614
  Regulation: Allosteric activation by glucose-6-phosphate (PubMed:1731614). Phosphorylation reduces the activity towards UDP-glucose (PubMed:1731614). When in the non-phosphorylated state, glycogen synthase does not require glucose-6-phosphate as an allosteric activator; when phosphorylated it does (PubMed:1731614).
  Evidence for the pathway: experimental (PMID:1731614)
